Organism: Aliivibrio fischeri (strain MJ11) (Vibrio fischeri)

Sub-pathway: isopentenyl diphosphate from 1-deoxy-D-xylulose 5-phosphate
Step 1 of 6: 1-deoxy-D-xylulose 5-phosphate reductoisomerase, gene dxr (VFMJ11_2090), UniProt B5F9X0, EC 1.1.1.267
  1-deoxy-D-xylulose 5-phosphate + NADPH + H(+) => 2-C-methyl-D-erythritol 4-phosphate + NADP(+) [RHEA:13717]
  Cofactors: Mg(2+), Mn(2+)
  Function: Catalyzes the NADPH-dependent rearrangement and reduction of 1-deoxy-D-xylulose-5-phosphate (DXP) to 2-C-methyl-D-erythritol 4-phosphate (MEP).
  Evidence for the pathway: by sequence model
Step 2 of 6: 2-C-methyl-D-erythritol 4-phosphate cytidylyltransferase, gene ispD (VFMJ11_2179), UniProt B5FAF7, EC 2.7.7.60
  2-C-methyl-D-erythritol 4-phosphate + CTP + H(+) = 4-CDP-2-C-methyl-D-erythritol + diphosphate [RHEA:13429]
  Evidence for the pathway: by sequence model
Step 3 of 6: 4-diphosphocytidyl-2-C-methyl-D-erythritol kinase, gene ispE (VFMJ11_0801), UniProt B5FBW7, EC 2.7.1.148
  4-CDP-2-C-methyl-D-erythritol + ATP = 4-CDP-2-C-methyl-D-erythritol 2-phosphate + ADP + H(+) [RHEA:18437]
  Function: Catalyzes the phosphorylation of the position 2 hydroxy group of 4-diphosphocytidyl-2C-methyl-D-erythritol.
  Evidence for the pathway: by sequence model
Step 4 of 6: 2-C-methyl-D-erythritol 2,4-cyclodiphosphate synthase, gene ispF (VFMJ11_2178), UniProt B5FAF6, EC 4.6.1.12
  4-CDP-2-C-methyl-D-erythritol 2-phosphate = 2-C-methyl-D-erythritol 2,4-cyclic diphosphate + CMP [RHEA:23864]
  Cofactors: a divalent metal cation
  Function: Involved in the biosynthesis of isopentenyl diphosphate (IPP) and dimethylallyl diphosphate (DMAPP), two major building blocks of isoprenoid compounds. Catalyzes the conversion of 4-diphosphocytidyl-2-C-methyl-D-erythritol 2-phosphate (CDP-ME2P) to 2-C-methyl-D-erythritol 2,4-cyclodiphosphate (ME-CPP) with a corresponding release of cytidine 5-monophosphate (CMP).
  Evidence for the pathway: by sequence model
Step 5 of 6: 4-hydroxy-3-methylbut-2-en-1-yl diphosphate synthase (flavodoxin), gene ispG (VFMJ11_0643), UniProt B5FAX2, EC 1.17.7.3
  (2E)-4-hydroxy-3-methylbut-2-enyl diphosphate + oxidized [flavodoxin] + H2O + 2 H(+) = 2-C-methyl-D-erythritol 2,4-cyclic diphosphate + reduced [flavodoxin] [RHEA:43604]
  Cofactors: [4Fe-4S] cluster
  Function: Converts 2C-methyl-D-erythritol 2,4-cyclodiphosphate (ME-2,4cPP) into 1-hydroxy-2-methyl-2-(E)-butenyl 4-diphosphate.
  Evidence for the pathway: by sequence model
Step 6 of 6: 4-hydroxy-3-methylbut-2-enyl diphosphate reductase, gene ispH (VFMJ11_0469), UniProt B5FA63, EC 1.17.7.4
  isopentenyl diphosphate + 2 oxidized [2Fe-2S]-[ferredoxin] + H2O = (2E)-4-hydroxy-3-methylbut-2-enyl diphosphate + 2 reduced [2Fe-2S]-[ferredoxin] + 2 H(+) [RHEA:24488]
  dimethylallyl diphosphate + 2 oxidized [2Fe-2S]-[ferredoxin] + H2O = (2E)-4-hydroxy-3-methylbut-2-enyl diphosphate + 2 reduced [2Fe-2S]-[ferredoxin] + 2 H(+) [RHEA:24825]
  Cofactors: [4Fe-4S] cluster
  Function: Catalyzes the conversion of 1-hydroxy-2-methyl-2-(E)-butenyl 4-diphosphate (HMBPP) into a mixture of isopentenyl diphosphate (IPP) and dimethylallyl diphosphate (DMAPP). Acts in the terminal step of the DOXP/MEP pathway for isoprenoid precursor biosynthesis.
  Evidence for the pathway: by sequence model

Pathway: isopentenyl diphosphate biosynthesis via DXP pathway (isoprenoid biosynthesis) in Aliivibrio fischeri (strain MJ11) (Vibrio fischeri).
